UMP biosynthesis via salvage pathway in Shewanella putrefaciens (strain CN-32 / ATCC BAA-453)

Class: Pyrimidine metabolism

Sub-pathway: UMP from uracil
Step 1 of 1: Uracil phosphoribosyltransferase, gene upp (Sputcn32_1597), UniProt A4Y5T9, EC 2.4.2.9
  UMP + diphosphate = 5-phospho-alpha-D-ribose 1-diphosphate + uracil [RHEA:13017]
  Cofactors: Mg(2+)
  Regulation: Allosterically activated by GTP.
  Function: Catalyzes the conversion of uracil and 5-phospho-alpha-D-ribose 1-diphosphate (PRPP) to UMP and diphosphate.
  Evidence for the pathway: by sequence model

Sub-pathway: UMP from uridine
Step 1 of 1: Uridine kinase, gene udk (Sputcn32_2218), UniProt A4Y7K6, EC 2.7.1.48
  uridine + ATP = UMP + ADP + H(+) [RHEA:16825]
  cytidine + ATP = CMP + ADP + H(+) [RHEA:24674]
  Location: Cytoplasm
  Evidence for the pathway: by sequence model
